Curated chemical-gene interactions, Comparative Toxicogenomics Database
Organism: Homo sapiens

Effects on cell and tissue processes:
- the compound promotes the reaction [TOP2A protein results in increased DNA catabolic process] (PMID 21413765)
- the compound promotes the reaction [TOP2B protein results in increased DNA catabolic process] (PMID 21413765)
- the compound promotes the reaction [TOP2A protein results in increased nucleic acid phosphodiester bond hydrolysis] (PMID 21413765)
- the compound promotes the reaction [TOP2B protein results in increased nucleic acid phosphodiester bond hydrolysis] (PMID 21413765)

Compound: TOP 53 (MeSH C099874)
